A lipid-related gene of Mus musculus (LIPID MAPS Proteome Database).

Function: Binds specifically to phosphatidylinositol 3,4- diphosphate (PtdIns3,4P2), but not to other phosphoinositides. May recruit other proteins to the plasma membrane (By similarity). {ECO:0000250}.
Similarity: Contains 2 PH domains. {ECO:0000255 PROSITE- ProRule:PRU00145}.
Subcellular Location: Cytoplasm {ECO:0000250}. Cell membrane {ECO:0000250}; Peripheral membrane protein {ECO:0000250}. Nucleus {ECO:0000250}. Note=Locates to the plasma membrane after treatments that stimulate the production of PtdIns3,4P2. {ECO:0000250}.
Subunit: Interacts with MPDZ and PTPN13. {ECO:0000250}.
GO function: phosphatidylinositol-3,4-bisphosphate binding (IEA)
GO process: androgen metabolic process (IMP); B cell receptor signaling pathway (IEA); cellular response to hydrogen peroxide (IEA); establishment of protein localization (IEA); estrogen metabolic process (IGI); face morphogenesis (IMP); female gonad development (IGI); Leydig cell differentiation (IMP); luteinization (IGI); multicellular organism growth (IMP); negative regulation of protein kinase B signaling (IEA); palate development (IMP); phosphatidylinositol 3-kinase signaling (IEA); platelet-derived growth factor receptor signaling pathway (IMP); post-embryonic development (IMP); ruffle organization (IEA); skeletal system morphogenesis (IMP); spermatogenesis (IMP)
GO component: cytoplasm (IEA); extracellular vesicular exosome (IEA); nucleus (IEA); ruffle membrane (IEA)
Domains: Pleckstrin homology domain; Pleckstrin homology-like domain

This is Plekha1, pleckstrin homology domain containing, family A (phosphoinositide binding specific) member 1 (Mus musculus).